MNXR194497: N,N-dimethyl phenylurea N-demethylase

Reaction: 2 oxidized [2Fe-2S]-[ferredoxin] + a 1-methyl-3-phenylurea + formaldehyde + H2O = 2 reduced [2Fe-2S]-[ferredoxin] + a 1,1-dimethyl-3-phenylurea + O2
Not balanced or not checked.
EC numbers: 1.14.15.38 (N,N-dimethyl phenylurea N-demethylase)

The same reaction in each source database:
- Rhea 65768: a 1,1-dimethyl-3-phenylurea + 2 reduced [2Fe-2S]-[ferredoxin] + O2 + 2 H(+) = a 1-methyl-3-phenylurea + formaldehyde + 2 oxidized [2Fe-2S]-[ferredoxin] + H2O
